CAPRIN1: innate immunity interactions
Curated in InnateDB. Organism: Homo sapiens.

- BMI1 physically associates with CAPRIN1 (physical association). coimmunoprecipitation, epithelial cell, prostate gland, PMID 24457600
- RNF2 (RING1B) physically associates with CAPRIN1 (physical association). anti bait coimmunoprecipitation, epithelial cell, prostate gland, PMID 24457600